Multidrug exporters/ based on homology

Organism: Bacillus subtilis 168
Source: SubtiWiki functional category

Genes and their functions:
- yisQ (BSU_10820): unknown
   product: putative multidrug exporter
   localization: cell membrane (according to UniProt)
- yojI (BSU_19440): unknown
   product: putative multidrug exporter
   localization: cell membrane (according to UniProt)
- ypnP (BSU_21710): unknown
   product: putative damage inducible, Na+ driven multidrug efflux pump
   localization: cell membrane (according to UniProt)

Parent categories: Cellular processes > Transporters > Transporters/ other
